Curated chemical-gene interactions, Comparative Toxicogenomics Database
Organism: Mus musculus

The compound results in increased activity of protein:
- Nfe2l2 (PMID 30114225)

Compound: iodoform (MeSH C010473)
